Text mining of the figure suggests these Homo sapiens genes: AN, PAM, LRIT1, SHCBP1, LYST, PTPRF

Caption: Genes encoding enzymes for each step are indicated as follows: PAL, phenylalanine ammonia-lyase; C4H, cinnamate 4-hydroxylase; 4CL, 4-coumarate-CoA ligase; CHS, chalcone synthase; CHI, chalcone isomerase; F3H, flavanone 3-hydroxylase; F3′H, flavonoid 3′-hydroxylase; DFR, dihydro-flavonol 4-reductase; FNS, flavonol synthase; FLS, flavonol synthase; LAR, leucoanthocyanidin reductase; ANS, anthocyanidin synthase; UFGT, UDP-glucose: flavonoid-3-O-glycosyltransferase.
Paper: A Malus Crabapple Chalcone Synthase Gene, McCHS, Regulates Red Petal Color and Flavonoid Biosynthesis. Deqiang Tai, et al. PLoS One. 2014;9(10):e110570. PMC4214706, F1
Pathway figure: A Malus Crabapple Chalcone Synthase Gene, McCHS, Regulates Red Petal Color and Flavonoid Biosynthesis
